Compound: Clavulanate-9-aldehyde
KEGG compound C06661

## Properties
  Formula: C8H7NO5
  Exact mass: 197.0324
  Mol weight: 197.14

## Reactions
  Clavaminic acid <=> Clavulanate-9-aldehyde (R05470)
  Clavulanate-9-aldehyde + NADPH + H+ <=> Clavulanic acid + NADP+ (R05471)

## Pathways
  Clavulanic acid biosynthesis (map00331)
  Metabolic pathways (map01100)
  Biosynthesis of secondary metabolites (map01110)

## Cross-references
  PubChem: 8886
  ChEBI: 27819
  NIKKAJI: J1.018.184D J2.373.851A
